EC 2.3.1.23: 1-acylglycerophosphocholine O-acyltransferase (BRENDA) (part 8 of 8)
Reaction: acyl-CoA + 1-acyl-sn-glycero-3-phosphocholine = CoA + 1,2-diacyl-sn-glycero-3-phosphocholine

Names used (continued):
- lysophosphocholine acyltransferase 4; Homo sapiens, Mus musculus [Shindou 2009]
- lysophospholipid acyltransferase; Rattus norvegicus, Homo sapiens, Caenorhabditis elegans, Drosophila melanogaster, Arabidopsis thaliana, Mus musculus, Saccharomyces cerevisiae [Chambers 2004, Jackson 2004, Chambers 2005, Matsuda 2008, Steinhauer 2009, Moncada 2017, Kawana 2019, Kita 2019, Jasieniecka-Gazarkiewicz 2016]
- lysophospholipid:acyl-CoA acyltransferase; Saccharomyces cerevisiae, Arabidopsis thaliana [Jasieniecka-Gazarkiewicz 2016]
- mboa-6; Caenorhabditis elegans [Matsuda 2008]
- MBOAT protein Nes; Drosophila melanogaster [Steinhauer 2009]
- MBOAT5; Homo sapiens [Matsuda 2008, Gijon 2008]
- membrane-bound O-acyltransferase 5; Homo sapiens [Ishibashi 2013]
- mLPEAT2; Mus musculus [Eto 2020]
- mPrdx6; Mus musculus [Fisher 2016]
- N-acylphosphatidylethanolamine synthase (UniProt); Arabidopsis thaliana [Moncada 2017]
- NAPE synthase (UniProt); Arabidopsis thaliana [Moncada 2017]
- PCAT1; Homo sapiens [Moessinger 2011]
- PCAT2; Homo sapiens [Moessinger 2011]
- PGAT; Yarrowia lipolytica [Zhang 2012]
- rPrdx6; Rattus norvegicus [Fisher 2016]
- YALI0E16797g (ORF name); Yarrowia lipolytica [Zhang 2012]
- yeast tafazzin; Saccharomyces cerevisiae [Testet 2005]
- Ypr140wp; Saccharomyces cerevisiae [Testet 2005]

References:
[Chambers 2004] Chambers, K.; Brown, W.J. Characterization of a novel CI-976-sensitive lysophospholipid acyltransferase that is associated with the Golgi complex (2004), Biochem. Biophys. Res. Commun., 313, 681-686.
[Testet 2005] Testet, E.; Laroche-Traineau, J.; Noubhani, A.; Coulon, D.; Bunoust, O.; Camougrand, N.; Manon, S.; Lessire, R.; Bessoule, J.J. Ypr140wp, 'the yeast tafazzin', displays a mitochondrial lysophosphatidylcholine (lyso-PC) acyltransferase activity related to triacylglycerol and mitochondrial lipid synthesis (2005), Biochem. J., 387, 617-626.
[Jackson 2004] Jackson, S.K.; Parton, J. Lysophospholipid acyltransferases in monocyte inflammatory responses and sepsis (2004), Immunobiology, 209, 31-38.
[Chambers 2005] Chambers, K.; Judson, B.; Brown, W.J. A unique lysophospholipid acyltransferase (LPAT) antagonist, CI-976, affects secretory and endocytic membrane trafficking pathways (2005), J. Cell Sci., 118, 3061-3071.
[Matsuda 2008] Matsuda, S.; Inoue, T.; Lee, H.C.; Kono, N.; Tanaka, F.; Gengyo-Ando, K.; Mitani, S.; Arai, H. Member of the membrane-bound O-acyltransferase (MBOAT) family encodes a lysophospholipid acyltransferase with broad substrate specificity (2008), Genes Cells, 13, 879-888.
[Gijon 2008] Gijon, M.A.; Riekhof, W.R.; Zarini, S.; Murphy, R.C.; Voelker, D.R. Lysophospholipid acyltransferases and arachidonate recycling in human neutrophils (2008), J. Biol. Chem., 283, 30235-30245.
[Shindou 2009] Shindou, H.; Shimizu, T. Acyl-CoA:lysophospholipid acyltransferases (2009), J. Biol. Chem., 284, 1-5.
[Steinhauer 2009] Steinhauer, J.; Gijon, M.A.; Riekhof, W.R.; Voelker, D.R.; Murphy, R.C.; Treisman, J.E. Drosophila lysophospholipid acyltransferases are specifically required for germ cell development (2009), Mol. Biol. Cell, 20, 5224-5235.
[Moessinger 2011] Moessinger, C.; Kuerschner, L.; Spandl, J.; Shevchenko, A.; Thiele, C. Human lysophosphatidylcholine acyltransferases 1 and 2 are located in lipid droplets where they catalyze the formation of phosphatidylcholine (2011), J. Biol. Chem., 286, 21330-21339.
[Zhang 2012] Zhang, H.; Damude, H.G.; Yadav, N.S. Three diacylglycerol acyltransferases contribute to oil biosynthesis and normal growth in Yarrowia lipolytica (2012), Yeast, 29, 25-38.
[Ishibashi 2013] Ishibashi, M.; Varin, A.; Filomenko, R.; Lopez, T.; Athias, A.; Gambert, P.; Blache, D.; Thomas, C.; Gautier, T.; Lagrost, L.; Masson, D. Liver X receptor regulates arachidonic acid distribution and eicosanoid release in human macrophages: a key role for lysophosphatidylcholine acyltransferase 3 (2013), Arterioscler. Thromb. Vasc. Biol., 33, 1171-1179.
[Moncada 2017] Moncada, R.M.; Blackshear, K.J.; Garrett, T.A. The Arabidopsis thaliana lysophospholipid acyltransferase At1g78690p acylates lysocardiolipins (2017), Biochem. Biophys. Res. Commun., 493, 340-345 .
[Eto 2020] Eto, M.; Shindou, H.; Yamamoto, S.; Tamura-Nakano, M.; Shimizu, T. Lysophosphatidylethanolamine acyltransferase 2 (LPEAT2) incorporates DHA into phospholipids and has possible functions for fatty acid-induced cell death (2020), Biochem. Biophys. Res. Commun., 526, 246-252 .
[Kawana 2019] Kawana, H.; Kano, K.; Shindou, H.; Inoue, A.; Shimizu, T.; Aoki, J. An accurate and versatile method for determining the acyl group-introducing position of lysophospholipid acyltransferases (2019), Biochim. Biophys. Acta, 1864, 1053-1060 .
[Kita 2019] Kita, Y.; Shindou, H.; Shimizu, T. Cytosolic phospholipase A2 and lysophospholipid acyltransferases (2019), Biochim. Biophys. Acta, 1864, 838-845 .
[Fisher 2016] Fisher, A.B.; Dodia, C.; Sorokina, E.M.; Li, H.; Zhou, S.; Raabe, T.; Feinstein, S.I. A novel lysophosphatidylcholine acyl transferase activity is expressed by peroxiredoxin 6 (2016), J. Lipid Res., 57, 587-596 .
[Jasieniecka-Gazarkiewicz 2016] Jasieniecka-Gazarkiewicz, K.; Demski, K.; Lager, I.; Stymne, S.; Banas, A. Possible role of different yeast and plant lysophospholipid acyl-CoA acyltransferases (LPLATs) in acyl remodelling of phospholipids (2016), Lipids, 51, 15-23 .